(R)-pantothenate biosynthesis in Clostridium beijerinckii (strain ATCC 51743 / NCIMB 8052) (Clostridium acetobutylicum)

Class: Cofactor biosynthesis

Sub-pathway: (R)-pantoate from 3-methyl-2-oxobutanoate
Step 1 of 2: 3-methyl-2-oxobutanoate hydroxymethyltransferase, gene panB (Cbei_2610), UniProt A6LWN6, EC 2.1.2.11
  (6R)-5,10-methylene-5,6,7,8-tetrahydrofolate + 3-methyl-2-oxobutanoate + H2O = 2-dehydropantoate + (6S)-5,6,7,8-tetrahydrofolate [RHEA:11824]
  Cofactors: Mg(2+)
  Location: Cytoplasm
  Function: Catalyzes the reversible reaction in which hydroxymethyl group from 5,10-methylenetetrahydrofolate is transferred onto alpha-ketoisovalerate to form ketopantoate.
  Evidence for the pathway: by sequence model

Sub-pathway: beta-alanine from L-aspartate
Step 1 of 1: Aspartate 1-decarboxylase, gene panD (Cbei_2608), UniProt A6LWN4, EC 4.1.1.11
  L-aspartate + H(+) = beta-alanine + CO2 [RHEA:19497]
  Cofactors: pyruvate
  Location: Cytoplasm
  Function: Catalyzes the pyruvoyl-dependent decarboxylation of aspartate to produce beta-alanine.
  Evidence for the pathway: by sequence model
